Arachidonic Acid Metabolism
Source: PathBank, through Pathway Commons. Organism: Homo sapiens.
These relations were computed from reaction records, so a cited paper may support only one of the underlying steps.

Relations between its molecules:
ALOX15 catalyses a step that precedes the step catalysed by GPX1 [PMID 1662607, 2217179, 2318885, 2377602, 2501828, 6816802 and 6 more].
ALOX5 catalyses a step that precedes the step catalysed by GPX1 [PMID 3006030, 3118366, 3164719, 6816802, 8428933, 10549853 and 3 more]; LTA4H [PMID 1897988, 2995393, 3006030, 3118366, 3164719, 6322165 and 13 more].
PLA2G4B catalyses a step that precedes the step catalysed by ALOX12, ALOX15, ALOX15B, ALOX5.
PTGDS catalyses a step that precedes the step catalysed by AKR1C3 [PMID 8093029].
PTGS1 catalyses a step that precedes the step catalysed by PTGES [PMID 1907252, 10922363, 11847219, 14511332]; PTGIS [PMID 1380156, 1907252, 2120373, 2491846, 4514999, 7947975 and 4 more]; PTGS2 [PMID 1380156, 4514999, 4521806, 4776443, 7947975, 9139685 and 9 more]; TBXAS1 [PMID 945611, 1380156, 1907252, 4514999, 7925341, 7947975 and 4 more].
PTGS2 catalyses a step that precedes the step catalysed by PTGES [PMID 1907252, 10922363, 11847219, 14511332, 16373578]; PTGIS [PMID 1380156, 1907252, 2120373, 2491846, 4514999, 7947975 and 5 more]; PTGS1 [PMID 1380156, 4514999, 4521806, 4776443, 7947975, 9139685]; TBXAS1 [PMID 945611, 1380156, 4514999, 7925341, 7947975, 9139685 and 4 more].
5-HPETE is consumed under control of ALOX5, GPX1.
Each of Lecithin, PC(14:0/20:4(5Z,8Z,11Z,14Z)), 1-myristoyl-sn-glycero-3-phosphocholine is consumed under control of PLA2G4B.
11,12-EET is consumed under control of EPHX2.
dioxygen is consumed under control of CYP2U1, CYP4A11, CYP4F8.
prostaglandin E2 is consumed under control of CBR1 [PMID 7005231, 18493841].
prostaglandin H2 is consumed under control of PRXL2B [PMID 18006499, 20950588]; PTGDS [PMID 20667974]; PTGES [PMID 10922363, 12835322, 18682561]; PTGIS [PMID 15115769, 17641676]; TBXAS1 [PMID 7925341, 11297515, 11465543, 18264100].
prostaglandin D2 is consumed under control of AKR1C3 [PMID 3862115, 15047184, 19010312, 19997560, 20036328].
15(S)-HPETE is consumed under control of CYP2C8; GPX1 [PMID 2501828].
leukotriene B4 is consumed under control of CYP4F2 [PMID 9539102, 9799565].
leukotriene A4 is consumed under control of LTA4H [PMID 2995393, 6490615]; LTC4S [PMID 7937884, 8052639].
arachidonic acid is consumed under control of ALOX12B [PMID 30258081]; ALOX12 [PMID 17027136]; ALOX15B, CYP2E1, CYP2J2, CYP2U1, CYP4F8, PLA2G4B; ALOX15 [PMID 8305483, 23872364]; ALOX5 [PMID 18295198, 18951527, 30258081]; CYP2B6, CYP2C8 [PMID 12675279]; CYP4A11, CYP4F3 [PMID 30259074]; PTGS1 [PMID 9266823, 10718109, 12538810, 12545150, 16141368, 20933508]; PTGS2 [PMID 8621535, 9266823, 10718109, 12538810, 18297109, 21857970 and 1 more].
glutathione is consumed under control of GPX1 [PMID 10833429, 10919671, 12398934, 12829378, 23152058, 25047527]; LTC4S.
leukotriene C4 is consumed under control of GGT1 [PMID 6122208, 21447318].
prostaglandin G2 is consumed under control of PTGS1, PTGS2 [PMID 1380156, 4514999, 7947975, 9139685].
Each of 11H-14,15-EETA, 15H-11,12-EETA is consumed under control of CYP2C8.
Each of 14,15-EET, 5,6-EET, 8,9-EET is consumed under control of EPHX2 [PMID 12468260, 15096040].
5-HPETE is used to produce 5(S)-HETE, glutathione disulfide, leukotriene A4.
Each of Lecithin, PC(14:0/20:4(5Z,8Z,11Z,14Z)) is used to produce 1-myristoyl-sn-glycero-3-phosphocholine, arachidonic acid.
11,12-EET is used to produce (5Z,8Z,14Z)-11,12-dihydroxyicosatrienoic acid.
dioxygen is used to produce 20-HETE, water.
prostaglandin E2 is used to produce prostaglandin F2alpha [PMID 7005231, 18493841]; prostaglandin A2 [PMID 2717650, 5903721].
prostaglandin I2 is used to produce 6-oxoprostaglandin F1alpha [PMID 15115769].
prostaglandin H2 is used to produce prostaglandin E2 [PMID 10922363, 12835322, 18682561]; prostaglandin I2 [PMID 15115769, 17641676]; prostaglandin F2alpha [PMID 10622721, 14979715, 16475787, 18006499, 20950588]; prostaglandin D2 [PMID 11672424, 12627223, 20667974]; thromboxane A2 [PMID 7925341, 11465543].
prostaglandin D2 is used to produce prostaglandin J2 [PMID 11907120]; 11-epi-prostaglandin F2alpha [PMID 3862115, 15047184].
12(S)-HPETE is used to produce 12(S)-HETE [PMID 6816802, 8428933, 11115402]; 12-oxo-ETE.
thromboxane A2 is used to produce thromboxane B2 [PMID 1059088, 11297515].
15(S)-HPETE is used to produce 15(S)-HETE [PMID 2501828]; 11H-14,15-EETA, 15H-11,12-EETA, 5,6-Ep-15S-HETE, glutathione disulfide.
20-hydroxy-leukotriene B4 is used to produce 20-hydroxy-20-oxoleukotriene B4.
leukotriene B4 is used to produce 20-hydroxy-leukotriene B4 [PMID 9539102, 9799565]; 12-dehydro-leukotriene B4 [PMID 8394361, 8576264, 9461497].
leukotriene A4 is used to produce leukotriene B4 [PMID 2995393, 6490615]; leukotriene C4 [PMID 7937884, 8052639].
arachidonic acid is used to produce 11,12-EET, 12(R)-HPETE, 12(S)-HPETE, 14,15-EET, 15(S)-HPETE, 16(R)-HETE, 19(S)-HETE, 20-HETE, 5,6-EET, 5-HPETE, 8(S)-HPETE, 8,9-EET, 8beta-prostane, Lecithin, PC(14:0/20:4(5Z,8Z,11Z,14Z)), prostaglandin G2, water.
glutathione is used to produce 15(S)-HETE, 5(S)-HETE, glutathione disulfide, leukotriene C4.
leukotriene C4 is used to produce L-glutamic acid; leukotriene D4 [PMID 6122208, 21447318].
prostaglandin J2 is used to produce 13,14-dihydro-Delta(12)-prostaglandin J2 [PMID 11907120].
prostaglandin C2 is used to produce prostaglandin B2 [PMID 234423, 11301410].
prostaglandin G2 is used to produce prostaglandin H2 [PMID 1380156, 4514999, 7947975, 9139685].
prostaglandin A2 is used to produce prostaglandin C2 [PMID 234423, 11301410].
13,14-dihydro-Delta(12)-prostaglandin J2 is used to produce 15-deoxy-Delta(12,14)-prostaglandin J2 [PMID 11907120].
6-oxoprostaglandin F1alpha is used to produce 6-oxoprostaglandin E1.
5(S)-HETE is used to produce 5-oxo-ETE [PMID 1326548].
thromboxane B2 is used to produce 11-dehydro-thromboxane B2 [PMID 3461463, 3823488, 8200461].
8beta-prostane is used to produce 2,3-dinor-8-epi-prostaglandin F1alpha, 2,3-dinor-8-epi-prostaglandin F2alpha.
11H-14,15-EETA is used to produce 11,14,15-trihydroxy-(5Z,8Z,12E)-icosatrienoic acid.
12(R)-HPETE is used to produce 12(R)-HETE [PMID 6816802, 8428933, 11115402].
14,15-EET is used to produce (5Z,8Z,11Z)-14,15-dihydroxyicosatrienoic acid [PMID 12468260, 15096040].
15H-11,12-EETA is used to produce 11,12,15-THETA.
5,6-EET is used to produce 5,6-DHET [PMID 12468260, 15096040].
8(S)-HPETE is used to produce 8(S)-HETE.
8,9-EET is used to produce (5Z,11Z,14Z)-8,9-dihydroxyicosatrienoic acid [PMID 12468260, 15096040].
5,6-Ep-15S-HETE is used to produce leukotriene A4.
1-myristoyl-sn-glycero-3-phosphocholine is used to produce Lecithin, PC(14:0/20:4(5Z,8Z,11Z,14Z)).
AKR1C3 controls production of 11-epi-prostaglandin F2alpha [PMID 3862115, 15047184].
ALOX12 controls production of 12(S)-HPETE [PMID 2217179, 2318885, 2377602, 8334154].
ALOX12B controls production of 12(R)-HPETE [PMID 9618483].
ALOX15 controls production of 15(S)-HPETE [PMID 1662607, 8334154, 11839751, 17662651, 18570379].
ALOX15B controls production of 8(S)-HPETE.
ALOX5 controls production of 5-HPETE; leukotriene A4 [PMID 3006030, 3118366, 3164719].
CBR1 controls production of prostaglandin F2alpha [PMID 7005231, 18493841].
CYP2B6 controls production of 11,12-EET [PMID 8651708]; 14,15-EET, 5,6-EET, 8,9-EET [PMID 8631948, 8651708, 8913342, 11451964].
CYP2C8 controls production of 11,12,15-THETA, 11,14,15-trihydroxy-(5Z,8Z,12E)-icosatrienoic acid, 11H-14,15-EETA, 15H-11,12-EETA, 16(R)-HETE.
Each of CYP2E1, CYP2J2 controls production of 19(S)-HETE.
CYP2U1 controls production of 19(S)-HETE, water; 20-HETE [PMID 9618440, 12432928, 14660610, 15258110, 15611369].
CYP4A11 controls production of water; 20-HETE [PMID 9618440, 12432928, 14660610, 15258110, 15611369, 30259074].
CYP4F2 controls production of 20-hydroxy-leukotriene B4 [PMID 9539102, 9799565].
CYP4F3 controls production of 20-HETE [PMID 30259074].
CYP4F8 controls production of 20-HETE, water.
EPHX2 controls production of (5Z,11Z,14Z)-8,9-dihydroxyicosatrienoic acid, (5Z,8Z,11Z)-14,15-dihydroxyicosatrienoic acid, (5Z,8Z,14Z)-11,12-dihydroxyicosatrienoic acid, 5,6-DHET [PMID 12468260, 15096040].
GGT1 controls production of L-glutamic acid; leukotriene D4 [PMID 6122208, 21447318].
GPX1 controls production of 15(S)-HETE [PMID 2501828]; glutathione disulfide; 5(S)-HETE [PMID 6816802, 8428933, 10549853, 11115402].
LTA4H controls production of leukotriene B4 [PMID 2827578, 2995393, 6490615, 17371808, 20840853].
LTC4S controls production of leukotriene C4 [PMID 7937884, 8052639, 10666225].
PLA2G4B controls production of 1-myristoyl-sn-glycero-3-phosphocholine, Lecithin, PC(14:0/20:4(5Z,8Z,11Z,14Z)), arachidonic acid.
PRXL2B controls production of prostaglandin F2alpha [PMID 18006499, 20950588].
PTGDS controls production of prostaglandin D2 [PMID 20667974].
PTGES controls production of prostaglandin E2 [PMID 10922363, 12835322, 17369862, 18682561, 19428335, 20042640].
PTGIS controls production of prostaglandin I2 [PMID 15115769, 17641676].
Each of PTGS1, PTGS2 controls production of prostaglandin H2 [PMID 1380156, 4514999, 7947975, 9139685]; prostaglandin G2 [PMID 4521806, 4776443].
TBXAS1 controls production of thromboxane A2 [PMID 7925341, 11465543].
Each of 5-HPETE, 15(S)-HPETE, leukotriene A4 reacts with glutathione.
dioxygen reacts with arachidonic acid.
arachidonic acid reacts with 1-myristoyl-sn-glycero-3-phosphocholine.

Genes (29): AKR1C3, ALOX12, ALOX12B, ALOX15, ALOX15B, ALOX5, CBR1, CYP2B6, CYP2C8, CYP2E1, CYP2J2, CYP2U1, CYP4A11, CYP4F2, CYP4F3, CYP4F8, EPHX2, GGT1, GPX1, LTA4H, LTC4S, PLA2G4B, PRXL2B, PTGDS, PTGES, PTGIS, PTGS1, PTGS2, TBXAS1
Small molecules (65): (5Z,11Z,14Z)-8,9-dihydroxyicosatrienoic acid; (5Z,8Z,11Z)-14,15-dihydroxyicosatrienoic acid; (5Z,8Z,14Z)-11,12-dihydroxyicosatrienoic acid; 1-myristoyl-sn-glycero-3-phosphocholine; 11,12,15-THETA; 11,12-EET; 11,14,15-trihydroxy-(5Z,8Z,12E)-icosatrienoic acid; 11-dehydro-thromboxane B2; 11-epi-prostaglandin F2alpha; 11H-14,15-EETA; 12(R)-HETE; 12(R)-HPETE; 12(S)-HETE; 12(S)-HPETE; 12-dehydro-leukotriene B4; 12-oxo-ETE; 13,14-dihydro-Delta(12)-prostaglandin J2; 14,15-EET; 15(S)-HETE; 15(S)-HPETE; 15-deoxy-Delta(12,14)-prostaglandin J2; 15H-11,12-EETA; 16(R)-HETE; 19(S)-HETE; 2,3-dinor-8-epi-prostaglandin F1alpha; 2,3-dinor-8-epi-prostaglandin F2alpha; 20-HETE; 20-hydroxy-20-oxoleukotriene B4; 20-hydroxy-leukotriene B4; 5(S)-HETE; 5,6-DHET; 5,6-EET; 5,6-Ep-15S-HETE; 5-HPETE; 5-oxo-ETE; 6-oxoprostaglandin E1; 6-oxoprostaglandin F1alpha; 8(S)-HETE; 8(S)-HPETE; 8,9-EET; 8beta-prostane; L-glutamic acid; Lecithin; PC(14:0/20:4(5Z,8Z,11Z,14Z)); arachidonic acid; dioxygen; glutathione; glutathione disulfide; leukotriene A4; leukotriene B4; leukotriene C4; leukotriene D4; prostaglandin A2; prostaglandin B2; prostaglandin C2; prostaglandin D2; prostaglandin E2; prostaglandin F2alpha; prostaglandin G2; prostaglandin H2; prostaglandin I2; prostaglandin J2; thromboxane A2; thromboxane B2; water